Relations of Homo sapiens IRAK1 in PhosphoSitePlus, through Pathway Commons

IRAK1 changes the state of PELI1 [PMID 12860405, 19264966, 21204785, 23312004, 24719451, 27251275]; PELI2 [PMID 12860405, 17997719, 19264966].
IRAK1 controls phosphorylation of PELI1 [PMID 19264966, 21204785, 23312004, 24719451, 27251275]; PELI2 [PMID 17997719, 19264966]; STAT3 [PMID 7543024, 9153303, 9305919, 10521505, 10542198, 10660304 and 183 more].
IRAK1 has its phosphorylation controlled by AKT1 [PMID 11976320]; IRAK4 [PMID 11960013, 12217523, 12620219, 12721283, 12893815, 14625308 and 5 more].
IRAK1 has its state changed by IRAK4 [PMID 8599092, 10217414, 11923871, 11960013, 12217523, 12297423 and 11 more].